EC 1.21.4.1: D-proline reductase (BRENDA)
KEGG pathways: Arginine and proline metabolism
MetaCyc pathways: L-proline degradation II (reductive Stickland reaction)
BRENDA pathways: proline metabolism

Stadtman, T.C.; Elliott, P. Studies on the enzymic reduction of amino acids. II. Purification and properties of a D-proline reductase and a proline racemase from Clostridium sticklandii (1957), J. Biol. Chem., 228, 983-997.
Organisms: Acetoanaerobium sticklandii, Clostridium sporogenes
Protein: formerly referred to as "an amino acid-fermenting Clostridium, strain HF" [Acetoanaerobium sticklandii]
Substrates and products: D-allohydroxyproline + dihydrolipoate => 5-amino-4-hydroxypentanoic acid + lipoate (barely detectable activity) [Acetoanaerobium sticklandii]; D-proline + 1,3-dimercaptopropanol => 5-aminopentanoic acid + ? [Acetoanaerobium sticklandii]; D-proline + 1,3-dimercaptopropanol => 5-aminopentanoic acid + ? (oxidation of 1,3-dimercaptopropanol cannot be replaced by molecular hydrogen, NADH+ or a number of other reducing agents) [Acetoanaerobium sticklandii]; D-proline + 6,8-dimercaptooctanoate => 5-aminopentanoic acid + ? [Acetoanaerobium sticklandii]; D-proline + beta-mercaptoethanol => ? [Acetoanaerobium sticklandii]; D-proline + dihydrolipoate => delta-aminovaleric acid + lipoate [Acetoanaerobium sticklandii, Clostridium sporogenes]; D-proline + dithiol (reduced) => 5-aminopentanoic acid + oxidized dithiol [Acetoanaerobium sticklandii]; D-proline + DL-lipoic acid => 5-aminopentanoic acid + ? [Acetoanaerobium sticklandii]
Metals and ions: Ca2+ (dialyzed enzyme stimulated by) [Acetoanaerobium sticklandii]; Mg2+ (depend on) [Acetoanaerobium sticklandii]; Mn2+ (dialyzed enzyme stimulated by) [Acetoanaerobium sticklandii]
Activators (+): NAD+ [Acetoanaerobium sticklandii]
Inhibitors (-): alkaline phosphomonoesterase (preparation from calf intestine, causes extensive inactivation) [Acetoanaerobium sticklandii]; arsenite [Acetoanaerobium sticklandii]; Co2+ [Acetoanaerobium sticklandii]; Delta-Aminovalerate [Acetoanaerobium sticklandii]; Fe2+ [Acetoanaerobium sticklandii]; human seminal plasma (50% inactivation by incubation at pH 5.5 for 90 min) [Acetoanaerobium sticklandii]
Specific activity: 20.4 µmol/min/mg [Acetoanaerobium sticklandii]
Stability: withstands ethanol and acetone fractionation at -20°C, does not lose activity as a result of prolonged dialysis [Acetoanaerobium sticklandii]
Organic solvents: Acetone (withstands fractionation at -20°C, does not lose activity as a result of prolonged dialysis) [Acetoanaerobium sticklandii]; Ethanol (withstands fractionation at -20°C, does not lose activity as a result of prolonged dialysis) [Acetoanaerobium sticklandii]

Hodgins, D.S.; Abeles, R.H. Studies of the mechanism of action of D-proline reductase: the presence on covalently bound pyruvate and its role in the catalytic process (1969), Arch. Biochem. Biophys., 130, 274-285.
Organisms: Acetoanaerobium sticklandii
Protein: strain ATCC12662 identical with strain DSM 519 T
Activators (+): thiol (most effective activator towards iodoacetate inhibition)
Inhibitors (-): 2-Bromobutyrate; 2-Bromopropionate; 3-Bromopropionate; Bromoacetate; hydroxylamine; Hydroxylamine hydrochloride; iodoacetamide; iodoacetate; NaBH4; phenylhydrazine; phenylhydrazine hydrochloride; Sodium borohydride
Specific activity: 2.7 µmol/min/mg
Storage: 0°C frozen cells maintains essentially full enzyme activity for at least 4 months
Purification: partially

Abeles, R.H. D-Proline reductase (Clostridium sticklandii) (1971), Methods Enzymol., 17, 317-321.
Organisms: Acetoanaerobium sticklandii
Protein: strain ATCC12662 identical with strain DSM 519 T
Substrates and products: D-proline + dithiol (reduced) => 5-aminopentanoic acid + oxidized dithiol
Activators (+): pyruvate (covalently bound)
Inhibitors (-): hydroxylamine; iodoacetamide; iodoacetate; NaBH4 (irreversible inactivation); phenylhydrazine
Specific activity: 2.71 µmol/min/mg
pH stability: 8.6 (maximum stability)
Stability: stability is greatly enhanced by polyvalent ions such as SO42- or HPO42-
Storage: 0-5°C purified enzyme stable for at least 1 month; 0°C frozen in solution retains constant enzyme activity for at least a week

Seto, B.; Stadtman, T.C. Purification and properties of proline reductase from Clostridium sticklandii (1976), J. Biol. Chem., 251, 2435-2439.
Organisms: Acetoanaerobium sticklandii
Natural substrates and products: D-proline + NADH -> 5-aminopentanoic acid + NAD+ (NADH-dependent reduction of D-proline, NADH is the normal physiological electron donor, but the purified enzyme is inactive in presence of NADH in vitro)
Substrates and products: D-proline + dithiol (reduced) => 5-aminopentanoic acid + oxidized dithiol; D-proline + dithiothreitol => 5-amino pentanoic acid + ? (dithiothreitol as artificial electron donor)
Cofactors: NADH (normal physiological electron donor in vivo, highly specific, NADPH is inactive as electron donor)
Specific activity: 0.26 µmol/min/mg
Localisation: membrane (membrane-bound)
Subunits: decamer (10 * 30000-31000, SDS-PAGE); decamer (10 * 31000, adjusted for the weight of water molecules lost as a result of peptide bond cleavage)
Molecular weight: 31000 Da (10 * 31000, adjusted for the weight of water molecules lost as a result of peptide bond cleavage); 298000 Da (sedimentation equilibrium centrifugation); 327000 Da (gel filtration)

Schwartz, A.C.; Muller, W. NADH-dependent reduction of D-proline in Clostridium sticklandii. Reconstitution from three fractions containing NADH dehydrogenase, D-proline reductase, and a third protein factor (1979), Arch. Microbiol., 123, 203-208.
Organisms: Acetoanaerobium sticklandii
Protein: strain ATCC12662 identical with strain DSM 519 T
Natural substrates and products: D-proline + NADH -> 5-aminopentanoic acid + NAD+
Substrates and products: D-proline + dithiothreitol => 5-amino pentanoic acid + ? (dithiothreitol as artificial electron donor)
Cofactors: NADH (normal physiological electron donor in vivo, highly specific, NADPH is inactive as electron donor)

Seto, B. Proline reductase: a sensitive fluorometric assay with O-phthalaldehyde (1979), Anal. Biochem., 95, 44-47.
Organisms: Acetoanaerobium sticklandii
Natural substrates and products: D-proline + NADH -> 5-aminopentanoic acid + NAD+
pH optimum: 8

Schwartz, A.C.; Reinsberg, J. D-Proline reductase from Clostridium sticklandii: Activation by monovalent and divalent cations, and inhibition by anions (1980), FEMS Microbiol. Lett., 7, 153-156.
Organisms: Acetoanaerobium sticklandii
Protein: strain ATCC12662 identical with strain DSM 519 T
Substrates and products: D-proline + dithiothreitol => 5-amino pentanoic acid + ? (dithiothreitol as artificial electron donor); D-proline + dithiothreitol => 5-amino pentanoic acid + ? (Stickland reaction)
Metals and ions: Ca2+; K+; KF (40 mM, maximal activity); Mg2+; MgCl2 (40 mM, maximal activity); Mn2+; Na+
Activators (+): NH4+; Tris

Arkowitz, R.A.; Dhe-Paganon, S.; Abeles, R.H. The fate of the carboxyl oxygens during D-proline reduction by clostridial proline reductase (1994), Arch. Biochem. Biophys., 311, 457-459.
Organisms: Acetoanaerobium sticklandii
Localisation: membrane membrane-bound
Subunits: decamer 10 * 30000, SDS-PAGE
Molecular weight: 30000 10 * 30000, SDS-PAGE
Specific activity (µmol/min/mg): 0.26

Kabisch, U.C.; Grantzdorffer, A.; Schierhorn, A.; Rucknagel, K.P.; Andreesen, J.R.; Pich, A. Identification of D-proline reductase from Clostridium sticklandii as a selenoenzyme and indications for a catalytically active pyruvoyl group derived from a cysteine residue by cleavage of a proprotein (1999), J. Biol. Chem., 274, 8445-8454.
Organisms: Acetoanaerobium sticklandii, Acetoanaerobium sticklandii DSM 519, Clostridium sporogenes
Protein: strain HF, DSM 517 T [Acetoanaerobium sticklandii, Acetoanaerobium sticklandii DSM 519]
Natural substrates and products: D-proline + NADH -> 5-aminopentanoic acid + NAD+ (NADH is more effective than dithiols in crude preparations) [Acetoanaerobium sticklandii, Acetoanaerobium sticklandii DSM 519]
Substrates and products: D-proline + dithiol (reduced) -> 5-aminopentanoic acid + oxidized dithiol [Acetoanaerobium sticklandii, Acetoanaerobium sticklandii DSM 519]; D-proline + dithiothreitol => 5-amino pentanoic acid + ? (dithiothreitol as artificial electron donor) [Acetoanaerobium sticklandii, Acetoanaerobium sticklandii DSM 519]; D-proline + dithiothreitol => 5-amino pentanoic acid + ? (Stickland reaction) [Acetoanaerobium sticklandii, Acetoanaerobium sticklandii DSM 519]
Metals and ions: Mg2+ (essential for the reaction) [Acetoanaerobium sticklandii]; Se2+ (containing selenium in form of selenocysteine and a carbonyl moiety, most probably a pyruvoyl group) [Acetoanaerobium sticklandii]
Specific activity: 16.1 µmol/min/mg [Acetoanaerobium sticklandii]
Localisation: cytoplasm [Acetoanaerobium sticklandii]; membrane [Acetoanaerobium sticklandii]
Subunits: decamer (10 * 30000) [Acetoanaerobium sticklandii]; decamer (10 * 23000 + 10 * 26000+ 10 * 45000, SDS-PAGE, mass spectrometry) [Acetoanaerobium sticklandii]
Molecular weight: 23000 Da (10 * 23000 + 10 * 26000+ 10 * 45000, SDS-PAGE, mass spectrometry) [Acetoanaerobium sticklandii]; 30000 Da (10 * 30000) [Acetoanaerobium sticklandii]; 45000 Da (10 * 23000 + 10 * 26000+ 10 * 45000, SDS-PAGE, mass spectrometry) [Acetoanaerobium sticklandii]; 300000 Da (gel filtration) [Acetoanaerobium sticklandii]; 870000 Da (gel filtration, native PAGE) [Acetoanaerobium sticklandii]
Cloning: cloning of the genes encoding D-proline reductase, 4.8 kb EcoRI fragment containing the genes prdA and prdB isolated and sequenced, prdAcodes for a 68 kDa protein, posttranslationally cleaved to the 45 kDa and 23 kDa subunits, prdB encodes the 26 kDa subunit [Acetoanaerobium sticklandii]
Names used: EC 1.4.1.6 (formerly) [Acetoanaerobium sticklandii]

Bednarski, B.; Andreesen, J.R.; Pich, A. In vitro processing of the proproteins GrdE of protein B of glycine reductase and PrdA of D-proline reductase from Clostridium sticklandii: formation of a pyruvoyl group from a cysteine residue (2001), Eur. J. Biochem., 268, 3538-3544.
Organisms: Acetoanaerobium sticklandii
Protein: strain ATCC12662 identical with strain DSM 519 T
Substrates and products: D-proline + dithiothreitol -> 5-amino pentanoic acid + ? (Stickland reaction)
Subunits: decamer (10 * 23000 + 10 * 26000+ 10 * 45000, SDS-PAGE, mass spectrometry)
Molecular weight: 23000 Da (10 * 23000 + 10 * 26000+ 10 * 45000, SDS-PAGE, mass spectrometry); 45000 Da (10 * 23000 + 10 * 26000+ 10 * 45000, SDS-PAGE, mass spectrometry)
Cloning: cloning of the genes encoding D-proline reductase, 4.8 kb EcoRI fragment containing the genes prdA and prdB isolated and sequenced, prdAcodes for a 68 kDa protein, posttranslationally cleaved to the 45 kDa and 23 kDa subunits, prdB encodes the 26 kDa subunit; D-proline reductase proproteins cloned and overexpressed in Escherichia coli XL2 blue and BL21

Fonknechten, N.; Perret, A.; Perchat, N.; Tricot, S.; Lechaplais, C.; Vallenet, D.; Vergne, C.; Zaparucha, A.; Le Paslier, D.; Weissenbach, J.; Salanoubat, M. A conserved gene cluster rules anaerobic oxidative degradation of L-ornithine (2009), J. Bacteriol., 191, 3162-3167.
Organisms: Acetoanaerobium sticklandii
Natural substrates and products: D-proline + NADH + H+ <=> 5-aminovalerate + NAD+
Function: metabolism (catalyzes step 9 in the ornithine fermentation pathway)
Names used: D-proline reductase

Bouillaut, L.; Self, W.T.; Sonenshein, A.L. Proline-dependent regulation of Clostridium difficile Stickland metabolism (2013), J. Bacteriol., 195, 844-854.
Organisms: Clostridioides difficile, Clostridioides difficile 630
Protein: prdB (Q17ZY6) (selenium-containing subunit PrdB) [Clostridioides difficile, Clostridioides difficile 630]
Function: physiological function (addition of L-proline to the medium increases the growth rate of the wild-type strain but has no effect on the doubling time or the growth behavior of a prdB gene disruption mutant. Mutants are viable and do not exhibit a severe growth defect compared to the wild-type) [Clostridioides difficile]
Expression: up-regulated (presence of proline activates transcription of the prd operon encoding D-proline reductase. Protein PrdR activates transcription of the poline reductase-encoding genes in the presence of proline) [Clostridioides difficile]
Names used: PrdB [Clostridioides difficile]